A drug

## Properties
Formula: C4691H7162N1262O1462S38
Exact mass: 105781.4262
Mol weight: 105847.18
Type: Peptide Bispecific antibody
Sequence: QVQLVESGGG LVKPGESLRL SCAASGFTFS DYYMYWVRQA PGKCLEWVAI ISDGGYYTYY SDIIKGRFTI SRDNAKNSLY LQMNSLKAED TAVYYCARGF PLLRHGAMDY WGQGTLVTVS SGGGGSGGGG SGGGGSDIQM TQSPSSLSAS VGDRVTITCK ASQNVDTNVA WYQQKPGQAP KSLIYSASYV YWDVPSRFSG SASGTDFTLT ISSVQSEDFA TYYCQQYDQQ LITFGCGTKL EIKSGGGGSE VQLVESGGGL VQPGGSLKLS CAASGFTFNK YAMNWVRQAP GKGLEWVARI RSKYNNYATY YADSVKDRFT ISRDDSKNTA YLQMNNLKTE DTAVYYCVRH GNFGNSYISY WAYWGQGTLV TVSSGGGGSG GGGSGGGGSQ TVVTQEPSLT VSPGGTVTLT CGSSTGAVTS GNYPNWVQQK PGQAPRGLIG GTKFLAPGTP ARFSGSLLGG KAALTLSGVQ PEDEAEYYCV LWYSNRWVFG GGTKLTVLGG GGDKTHTCPP CPAPELLGGP SVFLFPPKPK DTLMISRTPE VTCVVVDVSH EDPEVKFNWY VDGVEVHNAK TKPCEEQYGS TYRCVSVLTV LHQDWLNGKE YKCKVSNKAL PAPIEKTISK AKGQPREPQV YTLPPSREEM TKNQVSLTCL VKGFYPSDIA VEWESNGQPE NNYKTTPPVL DSDGSFFLYS KLTVDKSRWQ QGNVFSCSVM HEALHNHYTQ KSLSLSPGKG GGGSGGGGSG GGGSGGGGSG GGGSGGGGSD KTHTCPPCPA PELLGGPSVF LFPPKPKDTL MISRTPEVTC VVVDVSHEDP EVKFNWYVDG VEVHNAKTKP CEEQYGSTYR CVSVLTVLHQ DWLNGKEYKC KVSNKALPAP IEKTISKAKG QPREPQVYTL PPSREEMTKN QVSLTCLVKG FYPSDIAVEW ESNGQPENNY KTTPPVLDSD GSFFLYSKLT VDKSRWQQGN VFSCSVMHEA LHNHYTQKSL SLSPGK (Disulfide birdge: 22-96, 44-236, 159-224, 271-347, 411-479, 508-765, 511-768, 543-603, 574-584, 649-707, 800-860, 831-841, 906-964)

## Efficacy
Antineoplastic, PSMA antibody

## Targets
FOLH1 (PSMA)
CD3E

## Pathways of the targets
Th1 and Th2 cell differentiation (hsa04658)
Th17 cell differentiation (hsa04659)
T cell receptor signaling pathway (hsa04660)
Folate transport and metabolism (hsa04981)
Prostate cancer (hsa05215)

The drug described above: Acapatamab (USAN)
KEGG drug D12121

## Classification
Target-based classification of drugs > Peptidases and inhibitors > Metallo peptidases > Family M28 > FOLH1 (PSMA)
Target-based classification of drugs > Cell surface molecules and ligands > Other cell surface molecules > CD molecules > CD3E

## Comment
Treatment of prostate cancer

## Cross-references
PubChem: 497620534
